Organism: Homo sapiens
Source: Lambert2018, flag

Members (1503):
ADNP, ADNP2, AEBP2, AHR, AHRR, AIRE, ALX1, ALX3, ALX4, AR, ARGFX, ARID1B, ARID2, ARID3A, ARID3B, ARID3C, ARID4A, ARID4B, ARID5A, ARID5B, ARNT, ARNT2, ARX, ASCL1, ASCL2, ASCL3, ASCL4, ASCL5, ATF1, ATF2, ATF3, ATF4, ATF5, ATF6, ATF6B, ATF7, ATOH1, ATOH7, ATOH8, BACH1, BACH2, BARHL1, BARHL2, BARX1, BARX2, BATF, BATF2, BATF3, BBX, BCL11A
BCL11B, BCL3, BCL6, BCL6B, BHLHA15, BHLHA9, BHLHE22, BHLHE23, BHLHE40, BHLHE41, BMAL1, BMAL2, BNC1, BNC2, BSX, CASZ1, CDC5L, CDX1, CDX2, CDX4, CEBPA, CEBPB, CEBPD, CEBPE, CEBPG, CIC, CLOCK, CRAMP1, CREB1, CREB3, CREB3L1, CREB3L2, CREB3L3, CREB3L4, CREB5, CREBL2, CREBZF, CREM, CRX, CSRNP1, CSRNP2, CSRNP3, CTCF, CTCFL, CUX1, CUX2, CXXC1, DBP, DBX1, DBX2
DDIT3, DEAF1, DLX1, DLX2, DLX3, DLX4, DLX5, DLX6, DMAP1, DMBX1, DMRT1, DMRT2, DMRT3, DMRTA1, DMRTA2, DMRTB1, DMRTC1, DMRTC2, DMTF1, DNAJC1, DNAJC2, DNMT1, DPRX, DRGX, DUX1, DUX3, DUX4, DUXA, E2F1, E2F2, E2F3, E2F4, E2F5, E2F6, E2F7, E2F8, E4F1, EBF1, EBF2, EBF3, EBF4, EGR1, EGR2, EGR3, EGR4, EHF, ELF1, ELF2, ELF3, ELF4
ELF5, ELK1, ELK3, ELK4, EMX1, EMX2, EN1, EN2, EOMES, EPAS1, ERF, ERG, ESR1, ESR2, ESRRA, ESRRB, ESRRG, ESX1, ETS1, ETS2, ETV1, ETV2, ETV3, ETV3L, ETV4, ETV5, ETV6, ETV7, EVX1, EVX2, FERD3L, FEV, FEZF1, FEZF2, FIGLA, FIZ1, FLI1, FOS, FOSB, FOSL1, FOXA1, FOXA2, FOXA3, FOXB1, FOXB2, FOXC1, FOXC2, FOXD1, FOXD2, FOXD3
FOXD4, FOXD4L1, FOXD4L3, FOXD4L4, FOXD4L5, FOXD4L6, FOXE1, FOXE3, FOXF1, FOXF2, FOXG1, FOXH1, FOXI1, FOXI2, FOXI3, FOXJ1, FOXJ2, FOXJ3, FOXK1, FOXK2, FOXL1, FOXL2, FOXM1, FOXN1, FOXN2, FOXN3, FOXN4, FOXO1, FOXO3, FOXO4, FOXO6, FOXP1, FOXP2, FOXP3, FOXP4, FOXQ1, FOXR1, FOXR2, FOXS1, GABPA, GATA1, GATA2, GATA3, GATA4, GATA5, GATA6, GATAD1, GATAD2A, GBX1, GBX2
GCM1, GCM2, GFI1, GFI1B, GLI1, GLI2, GLI3, GLI4, GLIS1, GLIS2, GLIS3, GMEB1, GMEB2, GRHL1, GRHL2, GRHL3, GSC, GSC2, GSX1, GSX2, GTF3A, GZF1, HAND1, HAND2, HBP1, HDX, HELT, HES1, HES2, HES3, HES4, HES5, HES6, HES7, HESX1, HEY1, HEY2, HEYL, HHEX, HIC1, HIC2, HIF1A, HIF3A, HINFP, HIVEP1, HIVEP2, HIVEP3, HLF, HLX, HMBOX1
HMG20A, HMG20B, HMGA1, HMGA2, HMGXB3, HMGXB4, HMX1, HMX2, HMX3, HNF1A, HNF1B, HNF4A, HNF4G, HOMEZ, HOPX, HOXA1, HOXA10, HOXA11, HOXA13, HOXA2, HOXA3, HOXA4, HOXA5, HOXA6, HOXA7, HOXA9, HOXB1, HOXB13, HOXB2, HOXB3, HOXB4, HOXB5, HOXB6, HOXB7, HOXB8, HOXB9, HOXC10, HOXC11, HOXC12, HOXC13, HOXC4, HOXC5, HOXC6, HOXC8, HOXC9, HOXD1, HOXD10, HOXD11, HOXD12, HOXD13
HOXD3, HOXD4, HOXD8, HOXD9, HSF1, HSF2, HSF4, HSF5, HSFX2, HSFY2, ID1, ID2, ID3, ID4, IKZF1, IKZF2, IKZF3, IKZF4, IKZF5, INSM1, INSM2, IRF1, IRF2, IRF3, IRF4, IRF5, IRF6, IRF7, IRF8, IRF9, IRX1, IRX2, IRX3, IRX4, IRX5, IRX6, ISL1, ISL2, ISX, JARID2, JDP2, JUN, JUNB, JUND, KAT5, KAT6A, KAT6B, KAT7, KAT8, KDM2A
KDM5A, KDM5B, KDM5C, KDM5D, KLF1, KLF10, KLF11, KLF12, KLF13, KLF14, KLF15, KLF16, KLF17, KLF2, KLF3, KLF4, KLF5, KLF6, KLF7, KLF8, KLF9, KMT2A, KMT2B, L3MBTL1, LBX1, LBX2, LEF1, LEUTX, LHX1, LHX2, LHX3, LHX4, LHX5, LHX6, LHX8, LHX9, LMX1A, LMX1B, LRRFIP1, LYL1, MAF, MAFA, MAFB, MAFF, MAFG, MAFK, MAX, MAZ, MBD1, MECOM
MEF2A, MEF2B, MEF2C, MEF2D, MEIS1, MEIS2, MEIS3, MEOX1, MEOX2, MESP1, MESP2, MGA, MIDEAS, MIER1, MIER2, MIER3, MITF, MIXL1, MKX, MLX, MLXIP, MLXIPL, MNT, MNX1, MSC, MSGN1, MSX1, MSX2, MTA1, MTA2, MTA3, MTF1, MXD1, MXD3, MXD4, MXI1, MYB, MYBL1, MYBL2, MYC, MYCL, MYCN, MYF5, MYF6, MYNN, MYOD1, MYOG, MYRF, MYT1, MYT1L
MZF1, NANOG, NANOGNB, NANOGP8, NCOA1, NCOA2, NCOA3, NCOR1, NCOR2, NEUROD1, NEUROD2, NEUROD4, NEUROD6, NEUROG1, NEUROG2, NEUROG3, NFAT5, NFATC1, NFATC2, NFATC3, NFATC4, NFE2, NFE2L1, NFE2L2, NFE2L3, NFIA, NFIB, NFIC, NFIL3, NFIX, NFKB1, NFKB2, NFKBIA, NFKBIB, NFKBID, NFKBIL1, NFKBIZ, NFX1, NFXL1, NFYA, NFYB, NFYC, NHLH1, NHLH2, NKX1-1, NKX1-2, NKX2-1, NKX2-2, NKX2-3, NKX2-4
NKX2-5, NKX2-6, NKX2-8, NKX3-1, NKX3-2, NKX6-1, NKX6-2, NKX6-3, NOBOX, NONO, NOTO, NPAS1, NPAS2, NPAS3, NPAS4, NR0B1, NR0B2, NR1D1, NR1D2, NR1H2, NR1H3, NR1H4, NR1I2, NR1I3, NR2C1, NR2C2, NR2E1, NR2E3, NR2F1, NR2F2, NR2F6, NR3C1, NR3C2, NR4A1, NR4A2, NR4A3, NR5A1, NR5A2, NR6A1, NRF1, NRL, NSD2, OLIG1, OLIG2, OLIG3, ONECUT1, ONECUT2, ONECUT3, OSR1, OSR2
OTP, OTX1, OTX2, OVOL1, OVOL2, OVOL3, PATZ1, PAX1, PAX2, PAX3, PAX4, PAX5, PAX6, PAX7, PAX8, PAX9, PBRM1, PBX1, PBX2, PBX3, PBX4, PDX1, PEG3, PGR, PHF5A, PHOX2A, PHOX2B, PHTF1, PITX1, PITX2, PITX3, PKNOX1, PKNOX2, PLAG1, PLAGL1, PLAGL2, POGZ, POU1F1, POU2F1, POU2F2, POU2F3, POU3F1, POU3F2, POU3F3, POU3F4, POU4F1, POU4F2, POU4F3, POU5F1, POU5F1B
POU5F2, POU6F1, POU6F2, PPARA, PPARD, PPARG, PPP1R13L, PRDM1, PRDM10, PRDM13, PRDM14, PRDM15, PRDM16, PRDM2, PRDM4, PRDM5, PRDM6, PRDM8, PRDM9, PROP1, PROX1, PROX2, PRRX1, PRRX2, PTF1A, PURA, PURB, RARA, RARB, RARG, RAX, RAX2, RBAK, RBPJ, RBPJL, RC3H2, RCOR1, RCOR2, RCOR3, REL, RELA, RELB, RERE, REST, RFX1, RFX2, RFX3, RFX4, RFX5, RFX6
RFX7, RFX8, RFXANK, RFXAP, RHOXF1, RHOXF2, RHOXF2B, RLF, RORA, RORB, RORC, RREB1, RUNX1, RUNX2, RUNX3, RXRA, RXRB, RXRG, SALL1, SALL2, SALL3, SALL4, SATB1, SATB2, SCRT1, SCRT2, SCX, SEBOX, SFPQ, SHOX, SHOX2, SIM1, SIM2, SIX1, SIX2, SIX3, SIX4, SIX5, SIX6, SMAD1, SMAD2, SMAD3, SMAD4, SMAD5, SMAD6, SMAD7, SMAD9, SMARCA1, SMARCA5, SMARCC1
SMARCC2, SMARCE1, SNAI1, SNAI2, SNAI3, SNAPC4, SOHLH1, SOHLH2, SOX1, SOX10, SOX11, SOX12, SOX13, SOX14, SOX15, SOX17, SOX18, SOX2, SOX21, SOX3, SOX30, SOX4, SOX5, SOX6, SOX7, SOX8, SOX9, SP1, SP100, SP110, SP140, SP140L, SP2, SP3, SP4, SP5, SP6, SP7, SP8, SP9, SPDEF, SPI1, SPIB, SPIC, SREBF1, SREBF2, SRF, SRY, SSRP1, ST18
STAT1, STAT2, STAT3, STAT4, STAT5A, STAT5B, STAT6, TADA2A, TADA2B, TAF1, TAL1, TAL2, TBP, TBPL1, TBPL2, TBR1, TBX1, TBX10, TBX15, TBX18, TBX19, TBX2, TBX20, TBX21, TBX22, TBX3, TBX4, TBX5, TBX6, TBXT, TCF12, TCF15, TCF21, TCF23, TCF25, TCF3, TCF4, TCF7, TCF7L1, TCF7L2, TCFL5, TEAD1, TEAD2, TEAD3, TEAD4, TEF, TET1, TFAM, TFAP2A, TFAP2B
TFAP2C, TFAP2D, TFAP2E, TFAP4, TFCP2, TFCP2L1, TFDP1, TFDP2, TFE3, TFEB, TFEC, TGIF1, TGIF2, TGIF2LX, TGIF2LY, THAP1, THAP10, THAP11, THAP12, THAP2, THAP3, THAP4, THAP5, THAP6, THAP7, THAP8, THAP9, THRA, THRB, TLX1, TLX2, TLX3, TOX, TOX2, TOX3, TOX4, TP53, TP63, TP73, TPRX1, TRERF1, TRPS1, TSC22D1, TSC22D2, TSC22D3, TSC22D4, TSHZ1, TSHZ2, TSHZ3, TWIST1
TWIST2, UBP1, UBTF, UBTFL1, UNCX, USF1, USF2, UTF1, VAX1, VAX2, VDR, VENTX, VEZF1, VSX1, VSX2, WIZ, WT1, XBP1, YBX1, YBX2, YBX3, YY1, YY2, ZBED1, ZBED2, ZBED3, ZBED4, ZBED5, ZBED6, ZBTB1, ZBTB11, ZBTB12, ZBTB14, ZBTB16, ZBTB17, ZBTB18, ZBTB2, ZBTB20, ZBTB21, ZBTB22, ZBTB24, ZBTB25, ZBTB26, ZBTB32, ZBTB33, ZBTB34, ZBTB37, ZBTB38, ZBTB39, ZBTB4
ZBTB40, ZBTB41, ZBTB42, ZBTB43, ZBTB44, ZBTB45, ZBTB46, ZBTB47, ZBTB48, ZBTB49, ZBTB5, ZBTB6, ZBTB7A, ZBTB7B, ZBTB7C, ZBTB8B, ZC3H4, ZC3H6, ZC3H8, ZEB1, ZEB2, ZFAT, ZFHX2, ZFHX3, ZFHX4, ZFP1, ZFP14, ZFP2, ZFP28, ZFP3, ZFP30, ZFP37, ZFP41, ZFP42, ZFP57, ZFP62, ZFP64, ZFP69, ZFP69B, ZFP82, ZFP90, ZFP91, ZFP92, ZFPM1, ZFPM2, ZFX, ZFY, ZGLP1, ZGPAT, ZHX1
ZHX2, ZHX3, ZIC1, ZIC2, ZIC3, ZIC4, ZIC5, ZIK1, ZIM2, ZIM3, ZKSCAN1, ZKSCAN2, ZKSCAN3, ZKSCAN4, ZKSCAN5, ZKSCAN7, ZKSCAN8, ZNF10, ZNF100, ZNF101, ZNF107, ZNF112, ZNF114, ZNF117, ZNF121, ZNF124, ZNF131, ZNF132, ZNF133, ZNF134, ZNF135, ZNF136, ZNF137P, ZNF138, ZNF14, ZNF140, ZNF141, ZNF142, ZNF143, ZNF146, ZNF148, ZNF154, ZNF155, ZNF157, ZNF16, ZNF160, ZNF165, ZNF169, ZNF17, ZNF174
ZNF175, ZNF177, ZNF18, ZNF180, ZNF181, ZNF182, ZNF184, ZNF189, ZNF19, ZNF195, ZNF197, ZNF2, ZNF20, ZNF200, ZNF202, ZNF205, ZNF208, ZNF211, ZNF212, ZNF213, ZNF214, ZNF215, ZNF217, ZNF219, ZNF22, ZNF221, ZNF222, ZNF223, ZNF224, ZNF225, ZNF226, ZNF227, ZNF229, ZNF23, ZNF230, ZNF232, ZNF233, ZNF234, ZNF235, ZNF236, ZNF239, ZNF24, ZNF248, ZNF25, ZNF250, ZNF251, ZNF253, ZNF254, ZNF256, ZNF257
ZNF26, ZNF260, ZNF263, ZNF264, ZNF266, ZNF267, ZNF268, ZNF273, ZNF274, ZNF275, ZNF276, ZNF277, ZNF28, ZNF280A, ZNF280B, ZNF280C, ZNF280D, ZNF281, ZNF282, ZNF283, ZNF284, ZNF285, ZNF286A, ZNF286B, ZNF287, ZNF292, ZNF296, ZNF3, ZNF30, ZNF300, ZNF302, ZNF304, ZNF311, ZNF316, ZNF317, ZNF319, ZNF32, ZNF320, ZNF322, ZNF324, ZNF324B, ZNF329, ZNF331, ZNF333, ZNF334, ZNF335, ZNF337, ZNF33A, ZNF33B, ZNF34
ZNF341, ZNF343, ZNF345, ZNF347, ZNF35, ZNF350, ZNF354A, ZNF354B, ZNF354C, ZNF355P, ZNF358, ZNF362, ZNF366, ZNF37A, ZNF382, ZNF383, ZNF384, ZNF391, ZNF394, ZNF396, ZNF397, ZNF398, ZNF404, ZNF407, ZNF408, ZNF41, ZNF410, ZNF414, ZNF415, ZNF416, ZNF417, ZNF418, ZNF419, ZNF420, ZNF423, ZNF425, ZNF426, ZNF429, ZNF43, ZNF430, ZNF431, ZNF432, ZNF433, ZNF436, ZNF438, ZNF439, ZNF44, ZNF440, ZNF441, ZNF442
ZNF443, ZNF444, ZNF445, ZNF446, ZNF449, ZNF45, ZNF451, ZNF454, ZNF460, ZNF461, ZNF462, ZNF467, ZNF468, ZNF469, ZNF470, ZNF471, ZNF479, ZNF48, ZNF480, ZNF483, ZNF484, ZNF485, ZNF487, ZNF490, ZNF491, ZNF492, ZNF493, ZNF496, ZNF497, ZNF500, ZNF501, ZNF502, ZNF506, ZNF507, ZNF510, ZNF511, ZNF512, ZNF512B, ZNF513, ZNF514, ZNF516, ZNF517, ZNF518A, ZNF518B, ZNF519, ZNF521, ZNF524, ZNF525, ZNF526, ZNF527
ZNF528, ZNF529, ZNF530, ZNF532, ZNF534, ZNF536, ZNF540, ZNF541, ZNF542P, ZNF543, ZNF544, ZNF546, ZNF547, ZNF548, ZNF549, ZNF550, ZNF551, ZNF552, ZNF554, ZNF555, ZNF556, ZNF557, ZNF558, ZNF559, ZNF560, ZNF561, ZNF562, ZNF563, ZNF564, ZNF565, ZNF566, ZNF567, ZNF568, ZNF569, ZNF57, ZNF570, ZNF571, ZNF572, ZNF573, ZNF574, ZNF575, ZNF576, ZNF577, ZNF578, ZNF579, ZNF580, ZNF581, ZNF582, ZNF583, ZNF584
ZNF585A, ZNF585B, ZNF586, ZNF587, ZNF589, ZNF592, ZNF594, ZNF595, ZNF596, ZNF597, ZNF599, ZNF600, ZNF605, ZNF606, ZNF607, ZNF610, ZNF611, ZNF613, ZNF614, ZNF615, ZNF616, ZNF618, ZNF619, ZNF620, ZNF621, ZNF623, ZNF624, ZNF625, ZNF626, ZNF627, ZNF628, ZNF629, ZNF639, ZNF641, ZNF644, ZNF646, ZNF648, ZNF649, ZNF652, ZNF653, ZNF654, ZNF655, ZNF658, ZNF66, ZNF660, ZNF662, ZNF664, ZNF665, ZNF667, ZNF668
ZNF669, ZNF670, ZNF671, ZNF672, ZNF674, ZNF675, ZNF676, ZNF677, ZNF678, ZNF679, ZNF680, ZNF681, ZNF682, ZNF683, ZNF684, ZNF687, ZNF689, ZNF69, ZNF691, ZNF692, ZNF695, ZNF696, ZNF697, ZNF699, ZNF7, ZNF70, ZNF700, ZNF701, ZNF705A, ZNF705D, ZNF705EP, ZNF705G, ZNF707, ZNF708, ZNF709, ZNF71, ZNF710, ZNF711, ZNF713, ZNF714, ZNF716, ZNF717, ZNF718, ZNF721, ZNF724, ZNF726, ZNF727, ZNF729, ZNF730, ZNF732
ZNF735, ZNF736, ZNF737, ZNF738, ZNF74, ZNF740, ZNF746, ZNF749, ZNF75A, ZNF75D, ZNF76, ZNF761, ZNF763, ZNF764, ZNF765, ZNF766, ZNF768, ZNF77, ZNF770, ZNF771, ZNF772, ZNF773, ZNF774, ZNF775, ZNF776, ZNF777, ZNF778, ZNF780A, ZNF780B, ZNF781, ZNF782, ZNF784, ZNF785, ZNF786, ZNF787, ZNF788P, ZNF789, ZNF79, ZNF790, ZNF791, ZNF792, ZNF793, ZNF799, ZNF8, ZNF80, ZNF800, ZNF805, ZNF808, ZNF81, ZNF813
ZNF814, ZNF816, ZNF823, ZNF827, ZNF829, ZNF83, ZNF835, ZNF836, ZNF837, ZNF84, ZNF841, ZNF844, ZNF845, ZNF846, ZNF85, ZNF853, ZNF860, ZNF875, ZNF878, ZNF879, ZNF880, ZNF883, ZNF891, ZNF90, ZNF91, ZNF92, ZNF93, ZNF98, ZNF99, ZNFX1, ZSCAN1, ZSCAN10, ZSCAN12, ZSCAN16, ZSCAN2, ZSCAN20, ZSCAN21, ZSCAN22, ZSCAN23, ZSCAN25, ZSCAN26, ZSCAN29, ZSCAN30, ZSCAN31, ZSCAN32, ZSCAN4, ZSCAN5A, ZSCAN5B, ZSCAN5C, ZSCAN9
ZXDA, ZXDB, ZXDC

Category: tfclass